Cell Surface Glycan Alterations in Epithelial Mesenchymal Transition Process of Huh7 Hepatocellular Carcinoma Cell
Cell Surface Glycan Alterations in Epithelial Mesenchymal Transition Process of Huh7 Hepatocellular Carcinoma Cell. Shan Li, et al. PLoS One. 2013;8(8):e71273. PMC3748092, F8

A, the Mgat3, Mgat5 and FuT8 involved N-glycan synthesis pathway. B, β3GalT5 gene participate in the sLea synthetic pathway.

Candidate Homo sapiens genes, from OCR of the figure and alias matching: FUT8, FUCA1, B3GALT5, GAL
Candidate Mus musculus genes, from OCR of the figure and alias matching: Fut8, Fuca1, B3galt5, Gal
